Increased, glutamate leads to Overactivation, NMDARs
Key event relationship 1859, AOP-Wiki
Upstream event: Increased, glutamate
Downstream event: Overactivation, NMDARs

Taxa (evidence): rat (high), human (low)
Life stages: All life stages (high)
Sex: Unspecific (high)

Part of:
- Acetylcholinesterase Inhibition Leading to Neurodegeneration (AOP 281)

Description:
Glutamate is the main excitatory neurotransmitter in the brain and spinal cord, where it activates both ionotropic and metabotropic receptors (Kandel et al., 2013). N-methyl-D-aspartate (NMDA) receptors are one class of ionotropic glutamate receptors found in the brain. They are unique in that they require multiple ligands, both glutamate and glycine, to first bind before they can open. Under normal conditions, the extracellular concentration of glycine is high enough to allow effective opening of NMDA receptors by glutamate (Kandel et al., 2013). NMDA receptors are also voltage-gated by a magnesium block and requires depolarization of the neuron to which the NMDA receptors are bound before ions can flow through the receptor channel (Kandel et al., 2013). A variety of pathological conditions involve the overactivation of glutamate receptors and result in some form of injury (Lipton and Rosenberg, 1994). For example, elevated extracellular glutamate levels have been shown to occur during periods of seizure activity (Lallement et al., 1991). Excess extracellular glutamate is known to be toxic to neurons and can result in cell death due to calcium dysregulation mediated through NMDA receptor activation (Michaels and Rothman, 1990).

Evidence collection:
Evidence was collected in multiple ways: literature searches of external databases, review of related KEs and KERS in the AOPWiki, and consultation with experts. Extensive literature searches were conducted in Scopus, Pubmed, and Google Scholar using keywords applicable to each KE, with an initial focus on zebrafish data to then focusing on rat data. Related KEs and KERs in the AOPWiki were also reviewed for relevant evidence and their sources. The “snowball method” was used to find additional articles, i.e., relevant citations within an article were obtained if they provided additional evidence. EndNote reference managing software was used to store results from the literature searches and when possible, a pdf of the manuscript was attached to each record. Papers were reviewed and categorized by whether they contained data to support one or more parts of the AOP. An Excel spreadsheet was used to record reviewed papers and any information worth noting.

Biological plausibility:
Glutamate release into the synaptic cleft is primarily caused by excitatory glutamatergic neurons, however there is evidence showing astrocytes releasing glutamate through a calcium-dependent process. A mechanism explaining how astrocytes release glutamate is not well defined, but it could be released through exocytosis (Nedergaard et al. 2002). Excessive extracellular glutamate overactivates NMDARs and propagates the excitotoxicity caused by some nerve agents (McDonough and Shih, 1997).

Empirical evidence:
- Pretreatment with NMDA receptor antagonist MK-801 delayed cell injury and death induced by glutamate toxicity (Michaels and Rothman, 1990).
A rat study by Smolders et al. (1997) demonstrated that seizures initiated by pilocarpine were further mediated through NMDA receptors and that these seizures were terminated upon administration of MK-801, an NMDA receptor antagonist.

Uncertainties and inconsistencies:
There are no known uncertainties or inconsistencies with this relationship.

Quantitative understanding:
Table 1: Summary of available quantitative data describing responses of NMDAR activation by glutamate. Glu = Glutamate. Gly = Glycine.
Upstream Glutamate Release | Downstream NMDA Receptor Activation | Brief Summary | Species / Model | Reference | |
|
Glutamate (kinetic model) | Receptor binding kinetics (Summarized in Table 1 of Lester et al., 1993) | Provided a kinetic model of NMDA receptor activation without the assumption of saturating glycine concentrations and provided relevant binding kinetic data for Glu and Gly. | Cultured rat hippocampal neurons | Lester et al. (1993) | |
Glutamate (kinetic model) | Receptor binding kinetics | Measured the electrophysiological response of neurons to NMDA receptor activation by glutamate, created a best-fitting reaction scheme, and provided the binding rate constants between Glu and NMDA receptors given a saturating concentration of Gly. | Cultured rat hippocampal neurons | Clements and Westbrook (1991) | |
Glutamate (kinetic model) | Receptor binding kinetics (Summarized in Table 2 of Lester and Jahr, 1992) | Provided a kinetic model of NMDA receptor activation (based on the model of Clements and Westbrook 1991) given a variety of conditions, including Glu and NMDA receptor activation given a saturating concentration of Gly. | Cultured rat hippocampal neurons | {Lester, 1992 #648764@@author-year} | |
Glutamate (kinetic model) | Receptor activation and binding kinetics (Summarized in Table 2 of Erreger et al., 2005) | Provided a kinetic model which included the individual kinetics of the NR1 and NR2 subunits that compose NMDA receptors with Glu (shown as Scheme 2 in the paper). | HEK293 cells transfected with rat NMDA receptor cDNA | Xenopus oocytes | Erreger et al. (2005) | |
N/A | N/A | Developed a computational model of a glutamatergic spine that models intracellular calcium dynamics and sources of calcium influx including activation of NMDA receptors. | Computational model (CA1 pyramidal neuron) | Hu et al. (2018) | |

Taxonomic applicability:
This relationship has been demonstrated in rats, and human toxicity through this pathway has also been indicated (King and Aaron, 2015).

References:
Clements, J. D. & Westbrook, G. L. 1991. Activation kinetics reveal the number of glutamate and glycine binding sites on the N-methyl-D-aspartate receptor. Neuron, 7, 605-13. DOI: 10.1016/0896-6273(91)90373-8.
Erreger, K., Geballe, M. T., Dravid, S. M., Snyder, J. P., Wyllie, D. J. & Traynelis, S. F. 2005. Mechanism of partial agonism at NMDA receptors for a conformationally restricted glutamate analog. J Neurosci, 25, 7858-66. DOI: 10.1523/jneurosci.1613-05.2005.
Hu, E., Mergenthal, A., Bingham, C. S., Song, D., Bouteiller, J. M. & Berger, T. W. 2018. A Glutamatergic Spine Model to Enable Multi-Scale Modeling of Nonlinear Calcium Dynamics. Front Comput Neurosci, 12, 58. DOI: 10.3389/fncom.2018.00058.
Kandel, E., Schwartz, J., Jessell, T., Siegelbaum, S. & Hudspeth, A. J. 2013. Synaptic Integration in the Central Nervous System. Principles of Neural Science, Fifth Edition. Blacklick, United States: McGraw-Hill Publishing.
King, A. M. & Aaron, C. K. 2015. Organophosphate and Carbamate Poisoning. Emergency Medicine Clinics of North America, 33, 133-151. DOI: 10.1016/j.emc.2014.09.010.
Lallement, G., Carpentier, P., Collet, A., Pernot-Marino, I., Baubichon, D. & Blanchet, G. 1991. Effects of soman-induced seizures on different extracellular amino acid levels and on glutamate uptake in rat hippocampus. Brain Research, 563, 234-240. DOI: 10.1016/0006-8993(91)91539-D.
Lester, R. A. & Jahr, C. E. 1992. NMDA channel behavior depends on agonist affinity. J Neurosci, 12, 635-43. DOI: 10.1523/jneurosci.12-02-00635.1992.
Lester, R. A., Tong, G. & Jahr, C. E. 1993. Interactions between the glycine and glutamate binding sites of the NMDA receptor. J Neurosci, 13, 1088-96. DOI: 10.1523/jneurosci.13-03-01088.1993.
Lipton, S. A. & Rosenberg, P. A. 1994. Excitatory amino acids as a final common pathway for neurologic disorders. N Engl J Med, 330, 613-22. DOI: 10.1056/nejm199403033300907.
McDonough, J. H., Jr. & Shih, T. M. 1997. Neuropharmacological mechanisms of nerve agent-induced seizure and neuropathology. Neurosci Biobehav Rev, 21, 559-79. DOI: 10.1016/s0149-7634(96)00050-4.
Michaels, R. L. & Rothman, S. M. 1990. Glutamate neurotoxicity in vitro: antagonist pharmacology and intracellular calcium concentrations. J Neurosci, 10, 283-92. DOI: 10.1523/jneurosci.10-01-00283.1990.
Smolders, I., Khan, G. M., Manil, J., Ebinger, G. & Michotte, Y. 1997. NMDA receptor-mediated pilocarpine-induced seizures: characterization in freely moving rats by microdialysis. Br J Pharmacol, 121, 1171-9. DOI: 10.1038/sj.bjp.0701231.